phosphoenolpyruvate carboxykinase (GTP)
KEGG ortholog K01596
Symbol: pckA, PCK
EC: 4.1.1.32

## Reactions catalysed
* GTP + Oxaloacetate <=> GDP + Phosphoenolpyruvate + CO2 (R00431)
* ITP + Oxaloacetate <=> IDP + Phosphoenolpyruvate + CO2 (R00726)

## Pathways
* Glycolysis / Gluconeogenesis (map00010)
* Citrate cycle (TCA cycle) (map00020)
* Pyruvate metabolism (map00620)
* Metabolic pathways (map01100)
* Biosynthesis of secondary metabolites (map01110)
* Microbial metabolism in diverse environments (map01120)
* PPAR signaling pathway (map03320)
* FoxO signaling pathway (map04068)
* PI3K-Akt signaling pathway (map04151)
* AMPK signaling pathway (map04152)
* Insulin signaling pathway (map04910)
* Adipocytokine signaling pathway (map04920)
* Glucagon signaling pathway (map04922)
* Insulin resistance (map04931)
* Proximal tubule bicarbonate reclamation (map04964)

## Modules
* Gluconeogenesis, oxaloacetate => fructose-6P (M00003)

## Diseases
* Phosphoenolpyruvate carboxykinase deficiency (H02520)

## Functional classification
* Enzymes > 4. Lyases > 4.1  Carbon-carbon lyases > 4.1.1  Carboxy-lyases > 4.1.1.32  phosphoenolpyruvate carboxykinase (GTP)

## Genes in model organisms
* Homo sapiens (human): PCK1, PCK2
* Mus musculus (house mouse): Pck1, Pck2
* Drosophila melanogaster (fruit fly): Pepck2, Pepck1
* Caenorhabditis elegans (nematode): pck-2, pck-1
* Rattus norvegicus (rat): Pck2, Pck1
* Danio rerio (zebrafish): pck1, pck2
* Mycobacterium tuberculosis H37Rv: pckA

## Cross-references
* COG: COG1274
* GO: 0004613

## References
* Fukuda W et al. First characterization of an archaeal GTP-dependent phosphoenolpyruvate carboxykinase from the hyperthermophilic archaeon Thermococcus kodakaraensis KOD1. J Bacteriol 186:4620-7 (2004) doi:10.1128/JB.186.14.4620-4627.2004
* Izui K et al. Phosphoenolpyruvate carboxylase: a new era of structural biology. Annu Rev Plant Biol 55:69-84 (2004) doi:10.1146/annurev.arplant.55.031903.141619
